Reaction: Palmitoyl-CoA + Electron-transferring flavoprotein <-> trans-Hexadec-2-enoyl-CoA + Reduced electron-transferring flavoprotein (SABIO-RK)

Homo sapiens: With other acceptors (EC 1.3.99), ACAD9 (Q9H845). Source: Human Acyl-CoA dehydrogenase-9 plays a novel role in the mitochondrial beta-oxidation of unsaturated fatty acids (PMID 16020546).
  - Electron-transferring flavoprotein + Palmitoyl-CoA => Reduced electron-transferring flavoprotein + trans-Hexadec-2-enoyl-CoA; tissue fibroblast; rate law Michaelis-Menten; recombinant; 32 °C; concentration(Electron-transferring flavoprotein) 1e-06 M, concentration(Palmitoyl-CoA) 1e-07 to 4.5e-05 M, Km(Palmitoyl-CoA) 2.8e-06 M, kcat/Km(Palmitoyl-CoA) 3200 M^-1 s^-1